KRTAP type 19
Organism: Homo sapiens
Source: UniProt family, family

Members (8):
- KRTAP19-1, KRTAP19-2, KRTAP19-3, KRTAP19-4, KRTAP19-5, KRTAP19-6, KRTAP19-7, KRTAP19-8